EC 3.5.1.122: protein N-terminal glutamine amidohydrolase (BRENDA)
Reaction: N-terminal L-glutaminyl-[protein] + H2O = N-terminal L-glutamyl-[protein] + NH3
Class: Hydrolases > Acting on carbon-nitrogen bonds, other than peptide bonds > In linear amides
Synonyms: C8orf32, Cg8253, CT1, FLJ10204, glutamine-specific N-terminal amidase, hNtaq1, human N-terminal glutamine amidohydrolase isoform 1, N-terminal amidase, Nt-amidase, NTA1, Ntaq, NTAQ1, NtQ-amidase, Wdyhv1, yNta1
MetaCyc pathways: Arg/N-end rule pathway (eukaryotic)

Protein:
- Escherichia coli [Denisot 1991]
- NTA1 (P40354); Saccharomyces cerevisiae [Kim 2016]
- NTAQ1 (O22944); Arabidopsis thaliana [Vicente 2019]
- NTAQ1 (Q3T0D3); Bos taurus [Wang 2009]
- Ntaq1 (Q80WB5); Mus musculus [Wang 2009]
- NTAQ1 (Q96HA8); Homo sapiens [Wang 2009, Park 2014]
- tun (Q7K2Y9); Drosophila melanogaster [Wang 2009]

Reaction and mechanism:
- N-terminal L-glutaminyl-[protein] + H2O = N-terminal L-glutamyl-[protein] + NH3 (catalytic mechanism determination of hNtaq1 based on the crystal structure of hNtaq1 and docking study. In the first step, nucleophilic sulfhydryl group of Cys28 approaches Cd of the amide group of the N-terminal glutamine and becomes deprotonated by His81. The sulfhydryl group of Cys28 plays a crucial role in the nucleophilic attack on acyl group in the N-terminal glutamine side chain of substrates, which results in formation of a tetrahedral intermediate. Asp97 facilitates the process by forming a hydrogen bond and electrostatic interactions with His81. The ammonia is released upon productive collapse of the tetrahedral intermediate and a water molecule enters the active site cavity and attacks S-acyl intermediate to convert glutamine to a glutamate. As the final step, the glutamate side chain is cleaved from S-acyl of Cys28. His81 first acts as a general base activation water for a nucleophilic attack on the S-acyl intermediate, and then upon collapse of the tetrahedral intermediate acts a general acid to protonate the leaving group, i.e. the thiolate of Cys28. The substrate peptide with newly formed N-terminal glutamate is released from the binding cleft at this stage and the enzyme is ready for another round of catalysis); Homo sapiens [Park 2014]

Natural substrates and products:
- N-terminal L-glutaminyl-[protein] + H2O -> N-terminal L-glutamyl-[protein] + NH3; Homo sapiens, Drosophila melanogaster, Mus musculus, Bos taurus, Saccharomyces cerevisiae [Wang 2009, Park 2014, Kim 2016]

Substrates and products:
- dual specificity of yeast Nta1 (yNta1), importance of second-position residues in Asn/Gln-bearing N-terminal degradation signals (N-degrons), also cf. EC 3.5.1.121. Specific hydrogen bonds stabilize interactions between N-degron peptides and hydrophobic peripheral regions of the active site pocket, interactions between Nta1 and N-degron peptides, detailed overview. The enzyme shows glutamine-specific enzyme activity with dipeptides Gln-Val and Gln-Gly, Michaelis-Menten kinetics; Saccharomyces cerevisiae [Kim 2016]
- the amidohydrolase activity of the native enzyme and of proteolytic fragments is analyzed using either L-glutamine or gamma-L-glutamic 4-nitroanilide as substrates; Escherichia coli [Denisot 1991]
- N-terminal L-glutaminyl-[DHFRbt] + H2O -> N-terminal L-glutamyl-[DHFRbt] + NH3 (substrate is Escherichia coli dihydrofolate reductase (DHFR) moiety fused to a C-terminal peptide (denoted as bt) that is biotinylated in vivo); Mus musculus [Wang 2009]
- QKGSGAW + H2O -> EKGSGAW + NH3; Arabidopsis thaliana [Vicente 2019]
- QLGSGAW + H2O -> ELGSGAW + NH3 (about 80% of the activity compared to QKGSGAW); Arabidopsis thaliana [Vicente 2019]

KM:
- glutamine-specific enzyme activity with dipeptides Gln-Val and Gln-Gly, Michaelis-Menten kinetics, overview; Saccharomyces cerevisiae [Kim 2016]

Function:
- substrate binding structure, molecular docking studies of tripeptides with N-terminal glutamine, overview. Upon binding of a substrate with N-terminal glutamine, active site catalytic triad mediates the deamination of the N-terminal residue to glutamate by a mechanism analogous to that of cysteine proteases. Active site structure, ooverview; Homo sapiens [Park 2014]
- three-dimensional structure, mutational analysis, and mechanism of Ntaq1 NtQ-amidase, comparisons of mouse, human, and bovine enzymes, overview; Homo sapiens, Mus musculus, Bos taurus [Wang 2009]
- evolution (Ntaq1 and its crystal structure indicate that the active site and catalytic mechanism of NtQ-amidase are similar to those of transglutaminases); Homo sapiens, Drosophila melanogaster, Mus musculus, Bos taurus [Wang 2009]
- evolution (the catalytic triad, comprising Cys28, His81, and Asp97, is highly conserved among Ntaq proteins, transglutaminases, and cysteine proteases of diverse organisms); Homo sapiens [Park 2014]
- malfunction (a mutant in the Drosophila Cg8253 gene, encoding NtQ-amidase, has defective long-term memory); Drosophila melanogaster [Wang 2009]
- malfunction (downregulation of Ntaq1 in mouse cells results in a decrease of NtQ-amidase activity); Mus musculus [Wang 2009]
- metabolism (the enzyme is involved in the the N-end rule pathway, overview); Homo sapiens, Drosophila melanogaster, Mus musculus, Bos taurus [Wang 2009]
- metabolism (the first step of the hierarchically organized Arg/N-end rule pathway of protein degradation is deamidation of the N-terminal glutamine and asparagine residues of substrate proteins to glutamate and aspartate, respectively. These reactions are catalyzed by the N-terminal amidase (Nt-amidase) Nta1 in fungi such as Saccharomyces cerevisiae, and by the glutamine-specific Ntaq1 and asparagine-specific Ntan1 Nt-amidases in mammals. Specific deamidation mechanisms in the first step of the N-end rule pathway, overview); Saccharomyces cerevisiae [Kim 2016]
- physiological function (enzyme Ntaq is an initial component of the N-end rule pathway and converts N-terminal glutamine to glutamate); Homo sapiens [Park 2014]
- physiological function (the enzyme controls the expression of specific defence-response genes, activates the synthesis pathway for the phytoalexin camalexin and influences basal resistance to the hemibiotroph pathogen Pseudomonas syringae pv tomato); Arabidopsis thaliana [Vicente 2019]
- physiological function (the proteolysis of native glucosamine-6-phosphate synthase of molecular weight67 kDa from Escherichia coli using cr-chymotrypsin generates two nonoverlapping polypeptides CT1 and CT2 of molecular weight40 kDa and 27 kDa lacking glucosamine-6-phosphate synthesizing activity. N-terminal and C-terminal sequence analyses shows that cleavage occurs between positions 240 and 241 of the primary sequence without further degradation. The glutamine amidohydrolase activity is located in the CT2 N-terminal polypeptide which is capable of incorporating glutamine site-directed affinity label [2-3H]-iV3-(4-methoxyfumaroyl)-diaminopropionic acid, it bears the amidotransferase function. CT1 displays a higher reactivity than CT2 for fructose 6-phosphate binding contains the ketose/aldose isomerase activity); Escherichia coli [Denisot 1991]

Expression:
- expression in wild-type of NTAQ1 is not strongly affected by infection with bacteria. No age-related differences are found in NTAQ1 expression in wild-type; Arabidopsis thaliana [Vicente 2019]

Source tissue:
- varying levels of NtQ-amidase activity in all mouse tissues examined; Mus musculus [Wang 2009]
- brain; Bos taurus [Wang 2009]

Subunits:
- the enzyme structure reveals a monomeric globular protein with alpha-beta-alpha three-layer sandwich architecture. The catalytic triad located in the active site, Cys-His-Asp, is highly conserved among Ntaq family and transglutaminases from diverse organisms. Substrate binding mode of hNtaq1 with the N-terminus of a symmetry-related Ntaq1 molecule bound in the substrate binding cleft; Homo sapiens [Park 2014]
- x * 26000, native enzyme, SDS-PAGE; Bos taurus [Wang 2009]
- x * 40000, CT1 polypeptide fragment of glucosamine-6-phosphate synthase, SDS-PAGE; Escherichia coli [Denisot 1991]
- monomer (in solution, yNta1 is a monomer containing 14 beta-strands, 11 alpha-helices, and three 310-helices. The core region of the enzyme shows antiparallel and parallel mixed beta-sheets surrounded by helices, and these sixstranded beta-sheets face each other); Saccharomyces cerevisiae [Kim 2016]

Molecular weight:
- 26000 Da; Bos taurus [Wang 2009]
- 40000 Da; Escherichia coli [Denisot 1991]

pH optimum:
- 7.2 (assay at); Escherichia coli [Denisot 1991]

Crystal structure:
- crystal structure analysis of C8orf32/Ntaq1; Homo sapiens [Wang 2009]
- purified enzyme Ntaq1 bound with the N-terminus of a symmetry-related Ntaq1 molecule, hanging drop vapor diffusion method, mixing of 10 mg/ml protein in 50 mM sodium chloride, 3 mM sodium azide, 0.3 mM TCEP, and 100 mM Bis-Tris, pH 7.0, with well solution containing 1% ethylene glycol, 1.8 M ammonium sulfate, 100 mM MES, pH 6.0, in 1:1 ratio, at 18°C, X-ray diffraction structure determination and analysis at 1.5 A resolution; Homo sapiens [Park 2014]

Cloning:
- gene C8orf32; Homo sapiens [Wang 2009]
- gene C8orf32, the enzyme is expressed as recombinant fusion enzyme containing N-terminally fused His6-maltose binding protein (MBP) and a linker region with the TEV protease site for cleavage of target proteins, expression in Escherichia coli strain B834 as Se-Met labeled protein; Homo sapiens [Park 2014]
- gene Cg8253; Drosophila melanogaster, Bos taurus [Wang 2009]
- gene Ntaq1, DNA and amino acid sequence determination and analysis, mouse Hebp2 cDNA and Wdyhv1 cDNA are subcloned into the plasmid p425Met25, the FLAG-tagged mouse Hebp2f and Wdyhv1f are expressed in an nta1DELTA mutant of Saccharomyces cerevisiae that lacks the endogenous Nta1 NtN,Q-amidase activity. Recombinant transient expression of a mouse Ntaq1-EGFP fusion from the PCMV promoter transfected into NIH-3T3 cells. Recombinant expression of C-terminally His6-tagged mouse Ntaq1 in Pichia pastoris; Mus musculus [Wang 2009]

Purification:
- native enzyme from a brain extract by ion exchange, hydrophobic chromatography, and gel filtration; Bos taurus [Wang 2009]
- recombinant N-terminally His6-MBP-tagged enzyme from Escherichia coli strain B834 as Se-Met labeled protein by nickel affinity chromatography, tag cleavage by TEV protease, gel filtration,and another step of nickel affinity chromatography, followed by desalting gel filtration; Homo sapiens [Park 2014]

Names used:
- C8orf32; Homo sapiens [Wang 2009, Park 2014]
- Cg8253; Drosophila melanogaster [Wang 2009]
- CT1; Escherichia coli [Denisot 1991]
- FLJ10204; Homo sapiens [Wang 2009]
- Gln-specific amino-terminal (Nt)-amidase; Arabidopsis thaliana [Vicente 2019]
- glutamine-specific N-terminal amidase; Homo sapiens, Drosophila melanogaster, Mus musculus, Bos taurus [Wang 2009]
- hNtaq1; Homo sapiens [Park 2014]
- human N-terminal glutamine amidohydrolase isoform 1; Homo sapiens [Park 2014]
- N-terminal amidase; Saccharomyces cerevisiae [Kim 2016]
- Nt-amidase; Saccharomyces cerevisiae [Kim 2016]
- NTA1; Saccharomyces cerevisiae [Kim 2016]
- Ntaq; Homo sapiens [Park 2014]
- NTAQ1; Homo sapiens, Drosophila melanogaster, Bos taurus, Mus musculus, Arabidopsis thaliana [Wang 2009, Vicente 2019]
- NtQ-amidase; Homo sapiens, Drosophila melanogaster, Mus musculus, Bos taurus [Wang 2009]
- Wdyhv1; Mus musculus, Bos taurus [Wang 2009]
- yNta1; Saccharomyces cerevisiae [Kim 2016]

References:
[Denisot 1991] Denisot, M.; Goffic, F.; Badet, B. Glucosamine-6-phosphate synthase from Escherichia coli yields two proteins upon limited proteolysis: identification of the glutamine amidohydrolase and 2R ketose/aldose isomerase-bearing domains based on their biochemical properties (1991), Arch. Biochem. Biophys., 288, 225-230.
[Wang 2009] Wang, H.; Piatkov, K.I.; Brower, C.S.; Varshavsky, A. Glutamine-specific N-terminal amidase, a component of the N-end rule pathway (2009), Mol. Cell, 34, 686-695.
[Park 2014] Park, M.S.; Bitto, E.; Kim, K.R.; Bingman, C.A.; Miller, M.D.; Kim, H.J.; Han, B.W.; Phillips, G.N. Crystal structure of human protein N-terminal glutamine amidohydrolase, an initial component of the N-end rule pathway (2014), PLoS ONE, 9, e111142.
[Kim 2016] Kim, M.K.; Oh, S.J.; Lee, B.G.; Song, H.K. Structural basis for dual specificity of yeast N-terminal amidase in the N-end rule pathway (2016), Proc. Natl. Acad. Sci. USA, 113, 12438-12443.
[Vicente 2019] Vicente, J.; Mendiondo, G.M.; Pauwels, J.; Pastor, V.; Izquierdo, Y.; Naumann, C.; Movahedi, M.; Rooney, D.; Gibbs, D.J.; Smart, K.; Bachmair, A.; Gray, J.E.; Dissmeyer, N.; Castresana, C.; Ray, R.V.; Gevaert, K.; Holdsworth, M.J. Distinct branches of the N-end rule pathway modulate the plant immune response (2019), New Phytol., 221, 988-1000 .